Caption: Probable KVP40 nucleotide metabolism pathway. KVP40 lacks genes for several enzymes for host DNA breakdown and synthesis of modified cytosine (glucosylated hydroxymethyl [Hm]-deoxycytosine), which are marked by X. The anaerobic ribonucleotide reductase (Nrd) likely acts on ribonucleoside triphosphates (rNTP), like the T4 enzyme. KVP40 encodes a host-like dUTPase (CDS021) rather than the bifunctional T4-like dCTPase/dUTPase. Other abbreviations: Cd, dCMP deaminase; Endo, endonuclease; dNMP, deoxynucleoside monophosphate; dNDP, deoxynucleoside diphosphate; Td, thymidylate synthase; Tk, thymidine kinase. All other nomenclature is as for T4. CDS assignments are listed in Table .
Paper: Complete Genome Sequence of the Broad-Host-Range Vibriophage KVP40: Comparative Genomics of a T4-Related Bacteriophage. Eric S. Miller, et al. J Bacteriol. 2003 Sep;185(17):5220-5233. PMC180978, F3
Pathway figure: Probable KVP40 nucleotide metabolism pathway
